hexadecan-1-ol + NADP(+) = hexadecanal + NADPH + H(+)
Rhea reaction RHEA:59460

Left side:
- hexadecan-1-ol: CHEBI:16125; formula C16H34O, charge 0; SMILES CCCCCCCCCCCCCCCCO
- NADP(+) [NADP(3−)]: CHEBI:58349; formula C21H25N7O17P3, charge -3; SMILES NC(=O)c1ccc[n+]([C@@H]2O[C@H](COP(=O)([O-])OP(=O)([O-])OC[C@H]3O[C@@H](n4cnc5c(N)ncnc54)[C@H](OP(=O)([O-])[O-])[C@@H]3O)[C@@H](O)[C@H]2O)c1
Right side:
- hexadecanal: CHEBI:17600; formula C16H32O, charge 0; SMILES CCCCCCCCCCCCCCCC=O
- NADPH [NADPH(4−)]: CHEBI:57783; formula C21H26N7O17P3, charge -4; SMILES NC(=O)C1=CN([C@@H]2O[C@H](COP(=O)([O-])OP(=O)([O-])OC[C@H]3O[C@@H](n4cnc5c(N)ncnc54)[C@H](OP(=O)([O-])[O-])[C@@H]3O)[C@@H](O)[C@H]2O)C=CC1
- H(+) [hydron]: CHEBI:15378; formula H, charge 1; SMILES [H+]
Reaction SMILES (left to right): CCCCCCCCCCCCCCCCO.NC(=O)C1=CC=C[N+]([C@@H]2O[C@H](COP(=O)([O-])OP(=O)([O-])OC[C@H]3O[C@@H](N4C=NC5=C4N=CN=C5N)[C@H](OP(=O)([O-])[O-])[C@@H]3O)[C@@H](O)[C@H]2O)=C1>>[H]C(=O)CCCCCCCCCCCCCCC.NC(=O)C1=CN([C@@H]2O[C@H](COP(=O)([O-])OP(=O)([O-])OC[C@H]3O[C@@H](N4C=NC5=C4N=CN=C5N)[C@H](OP(=O)([O-])[O-])[C@@H]3O)[C@@H](O)[C@H]2O)C=CC1.[H+]
Status: approved, chemically balanced.
Gene Ontology function: GO:0008106 alcohol dehydrogenase (NADP+) activity
Specific form of: a long-chain primary fatty alcohol + NADP(+) = a long-chain fatty aldehyde + NADPH + H(+) (RHEA:59452)

Literature: PMID:27134112
